Ortholog: phenol/toluene 2-monooxygenase (NADH) P2/A2
KEGG ortholog K16244
Symbol: dmpM, poxC, tomA2
EC: 1.14.13.244, 1.14.13.243

Reactions catalysed:
- Toluene + Oxygen + NADH + H+ <=> o-Cresol + NAD+ + H2O (R03560)
- o-Cresol + Oxygen + NADH + H+ <=> 2,3-Dihydroxytoluene + NAD+ + H2O (R03608)
- Benzene + Oxygen + NADH + H+ <=> Phenol + NAD+ + H2O (R10042)
- Phenol + Oxygen + NADH + H+ <=> Catechol + NAD+ + H2O (R10043)

Pathways:
- Chlorocyclohexane and chlorobenzene degradation (map00361)
- Benzoate degradation (map00362)
- Toluene degradation (map00623)
- Metabolic pathways (map01100)
- Microbial metabolism in diverse environments (map01120)
- Degradation of aromatic compounds (map01220)

Modules:
- Benzene degradation, benzene => catechol (M00548)

Functional classification:
- Enzymes > 1. Oxidoreductases > 1.14  Acting on paired donors, with incorporation or reduction of molecular oxygen > 1.14.13  With NADH or NADPH as one donor, and incorporation of one atom of oxygen into the other donor > 1.14.13.243  toluene 2-monooxygenase
- Enzymes > 1. Oxidoreductases > 1.14  Acting on paired donors, with incorporation or reduction of molecular oxygen > 1.14.13  With NADH or NADPH as one donor, and incorporation of one atom of oxygen into the other donor > 1.14.13.244  phenol 2-monooxygenase (NADH)

References:
- Nordlund I et al. Complete nucleotide sequence and polypeptide analysis of multicomponent phenol hydroxylase from Pseudomonas sp. strain CF600. J Bacteriol 172:6826-33 (1990) PMID:2254258
- Canada KA et al. Directed evolution of toluene ortho-monooxygenase for enhanced 1-naphthol synthesis and chlorinated ethene degradation. J Bacteriol 184:344-9 (2002) doi:10.1128/jb.184.2.344-349.2002
